Relations of Homo sapiens LINGO2 in Comparative Toxicogenomics Database, through Pathway Commons
This database curates links between chemicals and genes. Its gene-to-gene pairs are inferred by rule, often only because both genes are linked to the same chemical, so the cited papers may not show a direct effect.

LINGO2 has its expression controlled by NOG [PMID 27188386]; PPARA [PMID 19710929].
LINGO2 is affected by Aflatoxin B2 alpha [PMID 30157460]; CGP 52608 [PMID 28238834]; O-methyleugenol [PMID 32234424]; aflatoxin B1 [PMID 27153756, 30157460, 32234424]; all-trans-retinoic acid [PMID 23724009]; aristolochic acid A [PMID 33212167]; atrazine [PMID 22378314]; benzo[a]pyrene [PMID 27901495, 30157460]; benzo[e]pyrene [PMID 30157460]; bisphenol A [PMID 31601247]; cadmium atom [PMID 35301059]; dorsomorphin [PMID 27188386]; methapyrilene [PMID 30157460]; panobinostat [PMID 26272509, 27188386]; pirinixic acid [PMID 19710929]; silicon dioxide [PMID 23806026, 25895662]; sodium arsenite [PMID 25879800]; temozolomide [PMID 31758290]; trichostatin A [PMID 24935251]; valproic acid [PMID 23179753, 24383497, 24935251, 25979313, 26272509, 27188386 and 2 more]; vorinostat [PMID 27188386].
LINGO2 is in a complex with RORA.